A KEGG ortholog group

[Functional classification]
- KEGG Orthology (KO) > Not Included in Pathway or Brite > Unclassified: metabolism > Glycan metabolism

The ortholog described above: lipopolysaccharide assembly protein A
KEGG ortholog K08992
Symbol: lapA

[Genes in model organisms]
- Escherichia coli K-12 MG1655: lapA

[Cross-references]
- COG: COG3771

[References]
- Klein G et al. Assembly of lipopolysaccharide in Escherichia coli requires the essential LapB heat shock protein. J Biol Chem 289:14829-53 (2014) doi:10.1074/jbc.M113.539494
